SSB: innate immunity interactions
Curated in InnateDB. Organism: Homo sapiens.

- BMI1 physically associates with SSB (physical association). coimmunoprecipitation, epithelial cell, prostate gland, PMID 24457600
- RNF2 (RING1B) physically associates with SSB (physical association). anti bait coimmunoprecipitation, epithelial cell, prostate gland, PMID 24457600
- SUZ12 physically associates with SSB (physical association). anti bait coimmunoprecipitation, epithelial cell, prostate gland, PMID 24457600